Relations of Homo sapiens FLNC in Comparative Toxicogenomics Database, through Pathway Commons
Gene-to-gene relations here were derived automatically, often by joining two papers through a shared chemical. They need not mean that one gene acts on the other.

FLNC has its expression controlled by FGF2 [PMID 37664457]; FLNC-AS1 [PMID 33656867]; INS [PMID 28628672]; NAT10 [PMID 35877022]; NOG [PMID 27188386]; TGFB1 [PMID 30165855].
FLNC has its state changed by ADIPOQ [PMID 19081562, 27156127]; AKR1C3 [PMID 19010312, 20036328, 27156127]; AQP7 [PMID 11972053, 32406909]; AQP9 [PMID 11972053, 19341753, 32406909]; AS3MT [PMID 28537708, 32406909]; BMP15 [PMID 22366471, 27156127]; BMP2 [PMID 23313114, 27156127]; CGA [PMID 19501113, 20378682, 22451503, 27156127]; CGB3 [PMID 8263139, 18191855, 19368227, 20130263, 22429990, 22461451 and 2 more]; CGB5 [PMID 8263139, 18191855, 19368227, 20130263, 22429990, 22461451 and 2 more]; CGB8 [PMID 8263139, 18191855, 19368227, 20130263, 22429990, 22461451 and 2 more]; COMT [PMID 15288375, 27156127]; CTSL [PMID 23968587, 32406909]; CXCL8 [PMID 25435355, 28238931]; CYP19A1 [PMID 9435150, 16024248, 16030167, 16054388, 16569475, 21259292 and 4 more]; CYP1A1 [PMID 27156127, 31374317]; CYP2C19 [PMID 9714305, 27156127]; ESR1 [PMID 16061840, 27156127]; ESRRA [PMID 20351196, 27156127]; FGF8 [PMID 27156127]; FGF9 [PMID 22798350, 27156127]; FSHB [PMID 8263139, 17028438, 18535249, 19081562, 19501113, 22067323 and 12 more]; GDF9 [PMID 22366471, 27156127]; GSTO1 [PMID 16930657, 32406909]; HSD17B1 [PMID 16054388, 18855374, 27156127].
FLNC has its state changed by HSD17B12 [PMID 16166196, 17280614, 17641292, 27156127]; HSD17B2 [PMID 16054388, 27156127]; HSD17B4 [PMID 16054388, 27156127]; HSD17B7 [PMID 16054388, 27156127]; HSPA1A [PMID 25435355, 31730894]; IGF1 [PMID 17656051, 19081562, 21239528, 21315524, 22798350, 23152920 and 2 more]; IGF2 [PMID 24055520, 27156127]; LHB [PMID 8263139, 19394185, 23433069, 27156127]; NAMPT [PMID 23315983, 27156127]; PNP [PMID 12928150, 19248796, 32406909]; PRL [PMID 2943108, 12650681, 27156127]; SLCO1B1 [PMID 16479312, 32406909]; SULT1E1 [PMID 27156127]; TGFB1 [PMID 18635743, 27156127]; TNF [PMID 16030167, 27156127].
FLNC is affected by 17beta-estradiol [PMID 16514628, 27156127, 30165855]; 2,4-dibromophenyl 2,4,6-tribromophenyl ether [PMID 31675489]; 3-isobutyl-1-methyl-7H-xanthine [PMID 28628672]; 4,4'-sulfonyldiphenol [PMID 31601247]; 7,12-dimethyltetraphene [PMID 21527772]; BKM120 [PMID 36139627]; Bisphenol B [PMID 34186270]; Copper [PMID 20971185, 30911355]; Cuprizon [PMID 34122009]; Didecyldimethylammonium [PMID 32763356]; FR900359 [PMID 37730182]; N-methyl-4-phenylpyridinium [PMID 24810058]; S-(1,2-dichlorovinyl)-L-cysteine [PMID 35811015]; Silver [PMID 28959546]; actinomycin D [PMID 21527772]; afimoxifene [PMID 16514628]; aflatoxin B1 [PMID 21527772, 27153756, 30157460]; aristolochic acid A [PMID 33212167]; arsenite(3-) [PMID 32406909]; benzo[a]pyrene [PMID 22610609, 24464499, 25435355, 27901495, 30157460, 32234424]; beta-naphthoflavone [PMID 19737606]; bis(2-chloroethyl) sulfide [PMID 25102026]; bis(2-ethylhexyl) phthalate [PMID 31163220]; bisphenol A [PMID 31601247, 33024228, 34186270, 37567409]; bisphenol F [PMID 28628672, 34186270].
FLNC is affected by cadmium dichloride [PMID 24527689]; calcitriol [PMID 26485663]; cannabidiol [PMID 34122009]; carbamazepine [PMID 25979313]; chelator [PMID 30911355]; cobalt dichloride [PMID 19320972]; copper(II) sulfate [PMID 19549813]; cyclophosphamide [PMID 21527772]; cytarabine [PMID 21198554]; dexamethasone [PMID 28628672]; dorsomorphin [PMID 27188386]; doxorubicin [PMID 29803840]; ethylparaben [PMID 37690743]; etoposide [PMID 21527772]; fulvestrant [PMID 16514628, 31601247]; indometacin [PMID 28628672]; ivermectin [PMID 32959892]; lipopolysaccharide [PMID 35811015]; mercury dibromide [PMID 26272509]; nickel sulfate [PMID 22714537]; paracetamol [PMID 22230336, 33387578]; phenylmercury acetate [PMID 26272509, 27188386]; potassium chromate [PMID 22714537]; raloxifene hydrochloride [PMID 16514628]; sotorasib [PMID 36139627].
FLNC is affected by sunitinib [PMID 31533062]; tamoxifen [PMID 14699072]; temozolomide [PMID 31758290]; trametinib [PMID 36139627]; valproic acid [PMID 23179753, 28001369, 29154799].
FLNC is in a complex with ESR1; G3BP1.